N'-(10H-indolo(3,2-b)quinolin-11-yl)-N,N-dimethylpropane-1,3-diamine
Homo sapiens, Comparative Toxicogenomics Database, MeSH C521094

N'-(10H-indolo(3,2-b)quinolin-11-yl)-N,N-dimethylpropane-1,3-diamine results in decreased expression of mRNA:
- MYC, TERT (PMID 21774525)

N'-(10H-indolo(3,2-b)quinolin-11-yl)-N,N-dimethylpropane-1,3-diamine results in decreased expression of protein:
- MYC, TERT (PMID 21774525)

N'-(10H-indolo(3,2-b)quinolin-11-yl)-N,N-dimethylpropane-1,3-diamine binds to promoter:
- MYC (PMID 21774525)

Interactions in context:
- N'-(10H-indolo(3,2-b)quinolin-11-yl)-N,N-dimethylpropane-1,3-diamine inhibits the reaction [NME2 protein binds to MYC promoter] (PMID 21774525)

Effects on cell and tissue processes:
- N'-(10H-indolo(3,2-b)quinolin-11-yl)-N,N-dimethylpropane-1,3-diamine results in increased apoptotic process (PMID 21774525)
- N'-(10H-indolo(3,2-b)quinolin-11-yl)-N,N-dimethylpropane-1,3-diamine results in increased autophagy (PMID 21774525)
- N'-(10H-indolo(3,2-b)quinolin-11-yl)-N,N-dimethylpropane-1,3-diamine results in decreased cell population proliferation, in HeLa Cells (PMID 21774525)
- N'-(10H-indolo(3,2-b)quinolin-11-yl)-N,N-dimethylpropane-1,3-diamine results in decreased cell population proliferation, in HL-60 Cells (PMID 21774525)
- N'-(10H-indolo(3,2-b)quinolin-11-yl)-N,N-dimethylpropane-1,3-diamine results in decreased cell population proliferation, in K562 Cells (PMID 21774525)
- N'-(10H-indolo(3,2-b)quinolin-11-yl)-N,N-dimethylpropane-1,3-diamine results in decreased cell population proliferation, in Lung, Cell Line, Tumor (PMID 21774525)
- N'-(10H-indolo(3,2-b)quinolin-11-yl)-N,N-dimethylpropane-1,3-diamine results in decreased cell population proliferation, in Nasopharynx, Cell Line, Tumor (PMID 21774525)
- N'-(10H-indolo(3,2-b)quinolin-11-yl)-N,N-dimethylpropane-1,3-diamine results in decreased cell population proliferation, in Stomach, Cell Line, Tumor (PMID 21774525)
- N'-(10H-indolo(3,2-b)quinolin-11-yl)-N,N-dimethylpropane-1,3-diamine results in decreased cell population proliferation, in Liver, Cell Line, Tumor (PMID 21774525)
- N'-(10H-indolo(3,2-b)quinolin-11-yl)-N,N-dimethylpropane-1,3-diamine results in decreased cell population proliferation, in B-Lymphocytes, Cell Line, Tumor (PMID 21774525)
- N'-(10H-indolo(3,2-b)quinolin-11-yl)-N,N-dimethylpropane-1,3-diamine results in increased cellular senescence, in B-Lymphocytes, Cell Line, Tumor (PMID 21774525)
- N'-(10H-indolo(3,2-b)quinolin-11-yl)-N,N-dimethylpropane-1,3-diamine affects telomere maintenance, in B-Lymphocytes, Cell Line, Tumor (PMID 21774525)
